Pathway: protoheme biosynthesis
Organism: Campylobacter jejuni subsp. doylei (strain ATCC BAA-1458 / RM4099 / 269.97)

Class: Porphyrin-containing compound metabolism

Sub-pathway: protoheme from protoporphyrin-IX
Step 1 of 1: Ferrochelatase, gene hemH (JJD26997_1433), UniProt A7H4N6, EC 4.98.1.1
  heme b + 2 H(+) = protoporphyrin IX + Fe(2+) [RHEA:22584]
  Location: Cytoplasm
  Function: Catalyzes the ferrous insertion into protoporphyrin IX.
  Evidence for the pathway: by sequence model
